CASP5 inflammasome assembly

Organism: Homo sapiens
Source: Reactome R-HSA-9948011; GO: non-canonical inflammasome complex assembly (GO:0160075)

Parent pathway: Activation of inflammatory caspases

Caspase-5 (CASP5), an inflammatory caspase closely related to caspase-4, is involved in the innate immune response triggered by cytosolic lipopolysaccharide (LPS), a component of the outer membrane of Gram-negative bacteria (Shi J et al., 2014, 2015; reviewed by Eckhart L & Fischer H, 2024). CASP5 expression is low at baseline but strongly induced by pro-inflammatory stimuli such as LPS through TLR4-dependent NF-κB signaling (Lin XY et al., 2000; Eckhart L et al., 2006; Viganò E et al., 2015). In human peripheral blood mononuclear cells (PBMCs), LPS stimulation results in a >10-fold increase in CASP5 expression levels, a greater induction than that observed for CASP1 or CASP4 (Eckhart L et al., 2006). Similarly, CASP5 shows higher LPS-inducibility in human monocytes at both mRNA and protein levels compared to CASP4 (Viganò E et al., 2015; Cheng Y et al., 2023). Both interferon γ (IFNγ) and IFNα/β may contribute to CASP5 upregulation by activating JAK-STAT-dependent transcription (Lin XY et al., 2000; Eckhart L et al., 2006; Rooney M et al., 2024). Promoter analysis reveals conserved NF-κB and STAT binding motifs (Eckhart L et al., 2006), and expression is highest in immune-related tissues including blood, spleen, lung, and colon, as per GTEx data (Eckhart L & Fischer H 2024). CASP5, like CASP4, is activated when intracellular bacterial LPS binds to its N-terminal caspase activation and recruitment domain (CARD), promoting oligomerization and proximity-induced activation of CASP5 (Shi J et al., 2014). CASP5 undergoes autocatalytic cleavage at aspartate residues, yielding large and small subunits that assemble into the active CASP5 heterotetramer (Shi J et al., 2014; Viganò et al., 2015).
Activated CASP5 can then cleave gasdermin D (GSDMD), which is also a substrate of CASP1, CASP4, and Casp11, a murine homolog of human CASP4/CASP5 (Shi J et al., 2014, 2015; Kayagaki N et al., 2015; Zhao Y et al., 2018; Wang K et al., 2020). The resulting N-terminal fragment of GSDMD oligomerizes to form pores in the cell membrane, leading to pyroptosis in mammals (Liu X et al., 2016; Ding J et al., 2016; Sborgi L et al., 2016; Aglietti RA et al., 2016). CASP5 also processes pro-IL-18 and pro-IL-1β. Like CASP4, CASP5 efficiently cleaves pro-interleukin-18 (pro-IL-18) at aspartic acid residue D36 to generate its mature, biologically active form (Shi X et al., 2023; Devant P et al., 2023; Exconde PM et al., 2023; reviewed by Exconde PM, 2024). Structural and biochemical analyses revealed that this cleavage relies on a bivalent recognition mechanism, in which pro-IL-18 binds CASP4/CASP5 through two interfaces: the protease exosite binds a hydrophobic pocket within pro-IL-18, while the active site of caspase engages charged residues located within and adjacent to the tetrapeptide recognition motif in the pro-domain (Shi X et al., 2023; Devant P et al., 2023). In contrast, CASP5- and CASP4-mediated cleavage of pro-IL-1β at D27 produces an inactive fragment that lacks receptor-stimulating activity (Exconde PM et al., 2023; reviewed by Exconde PM, 2024).
Cytosolic delivery of LPS can occur via endocytosis of outer membrane vesicles (OMVs) released by Gram-negative bacteria (Wacker MA et al., 2017; Bitto NJ et al., 2018; reviewed in Barker JH and Weiss JP, 2019; Page MJ et al., 2022), or through phagolysosomal rupture following bacterial uptake. Guanylate-binding protein 1 (GBP1) directly binds LPS on cytosol-exposed bacteria and, along with other GBPs (GBP2, GBP3 and GBP4, forms a coat on the bacterial surface, creating a platform that recruits CASP4 to facilitate inflammasome activation (Santos JC et al., 2020; Wandel MP et al., 2020). While CASP5 likely follows a similar GBP-mediated recruitment mechanism, there is currently no direct evidence for a physical interaction between CASP5 and GBPs, and this interaction is therefore not shown here.
Evidence (PubMed): 32581219, 38837391, 32541830, 26508369, 38785927, 38103201, 35155966, 27281216, 29177860, 27339137, 16893518, 26375259, 10986288, 25119034, 30694581, 28409545, 37993714, 26375003, 38936554, 27383986, 36776855, 27418190, 30003588

Steps in order:

Step 1: CASP5 binds LPS micelles
Intracellular bacterial lipopolysaccharide (LPS) binds to the N-terminal caspase activation and recruitment domain (CARD) of caspase-5 (CASP5) (Shi J et al., 2014; Bitto NJ et al., 2018; reviewed by Eckhart L & Fischer H 2024). Upon LPS binding, CASP5 oligomerizes and undergoes activation via auto-proteolytic cleavage (Shi J et al., 2014; Viganò E et al., 2015). Activated CASP5 subsequently cleaves gasdermin D (GSDMD), a substrate also targeted by CASP1, CASP4, and Casp11, a murine homolog of human CASP4 and CASP5 (Shi J et al., 2014, 2015; Kayagaki N et al., 2015; Zhao Y et al., 2018; Wang K et al., 2020). The resulting N-terminal fragment of GSDMD oligomerizes to form pores in the cell membrane, leading to pyroptosis, a lytic, pro-inflammatory form of cell death that eliminates infected cells and prevents pathogen spread in mammals (Liu X et al., 2016; Ding J et al., 2016; Sborgi L et al., 2016; Aglietti RA et al., 2016). Similar to CASP4, CASP5 efficiently cleaves pro-interleukin-18 (pro-IL-18) at aspartic acid residue D36 to generate its mature, biologically active form (Shi X et al., 2023; Devant P et al., 2023; Exconde PM et al., 2023; reviewed by Exconde PM, 2024). In contrast, CASP5- and CASP4-mediated cleavage of pro-IL-1β at D27 yields an inactive fragment that lacks receptor-stimulating activity (Exconde PM et al., 2023; reviewed by Exconde PM, 2024).
LPS can enter the host cell cytosol through several mechanisms, including endocytosis of LPS-containing outer membrane vesicles (OMVs), which are naturally secreted by Gram-negative bacteria (Wacker MA et al., 2017; Bitto NJ et al., 2018; reviewed by Barker JH & Weiss JP 2019; Page MJ et al., 2022;). Additionally, LPS may be released from phagocytosed bacteria following the rupture of phagolysosomal compartments and the fragmentation of bacterial membranes within the host cytosol. Due to its amphiphilic nature, LPS can self-assemble into micellar structures, with hydrophobic lipid A moieties clustered internally. These intracellular LPS species are recognized by CASP4 and likely by CASP5 (Wacker MA et al., 2017; An J et al., 2019).
Equation: CASP5(1-434) [cytosol] + LPS micelles [bacterial outer membrane vesicle] -> CASP5(1-434):LPS micelles [cytosol]
Where:
  LPS micelles = lipopolysaccharide
  CASP5(1-434):LPS micelles = complex of CASP5(1-434), LPS micelles
Evidence (PubMed): 38837391, 26508369, 38785927, 38103201, 35155966, 27281216, 29177860, 27339137, 26375259, 25119034, 30694581, 28409545, 26375003, 27383986, 27418190, 30003588, 30696842
Leads to: step 2

Step 2: CASP5 dimerizes
Upon sensing cytoplasmic LPS, caspase-5 (CASP5) forms oligomers (Shi J et al. 2014). Oligomerization/dimerization is thought to bring caspase molecules into close proximity, facilitating caspase activation through self-cleavage (reviewed by Boatright KM et al., 2003; Clark AC, 2016; Ross C et al., 2022)
Equation: CASP5(1-434) + CASP5(1-434):LPS micelles -> 2xCASP5:LPS micelles
Compartment: cytosol
Where:
  2xCASP5:LPS micelles = complex of 2 CASP5(1-434), LPS micelles
Evidence (PubMed): 25119034, 26750439, 12620239, 35080918
Leads to: step 3

Step 3: CASP5 autocatalysis on LPS micelles
Although bacterial lipopolysaccharide (LPS) induces dose- and time-dependent processing of pro–caspase‑5 (CASP5) in human monocytes (Viganò E et al., 2015), the mechanistic details of CASP5 activation remain poorly characterized. The mechanism of CASP5 activation described here is based largely on structural and biochemical studies of its closely related paralog CASP4 and the murine ortholog CASP11 (Wang K et al., 2020; Chan AH et al., 2023; Shi X et al., 2023; Dilucca M & Broz P, 2023), along with the generalized model of proximity-induced caspase autoactivation (Clark AC 2016; Ross C et al., 2022).
Upon recognition of cytosolic LPS, pro–CASP5 molecules are brought into close proximity, promoting CASP5 oligomerization/dimerization via their CARD domains. In the dimeric state, the protease domains of the two inactive CASP5 monomers align in an antiparallel orientation. This dimerization induces conformational changes that expose the catalytic sites, enabling autocatalytic cleavage to generate large (CASP5(137–327)) and small (CASP5(347–434)) subunits. These subunits from each CASP5 monomer then assemble into two heterodimers, which subsequently associate to form a catalytically active 2x(CASP5(137–327):CASP5(347–434)) heterotetramer (Shi J et al., 2014; Viganò et al., 2015). Activated CASP5 subsequently cleaves gasdermin D (GSDMD), a substrate also targeted by CASP1, CASP4, and Casp11, a murine homolog of human CASP4 and CASP5 (Shi J et al., 2014, 2015; Kayagaki N et al., 2015; Zhao Y et al., 2018; Wang K et al., 2020). The resulting N-terminal fragment of GSDMD oligomerizes to form pores in the cell membrane, inducing pyroptosis, a lytic, pro-inflammatory form of cell death that eliminates infected cells and limits pathogen spread in mammals (Liu X et al., 2016; Ding J et al., 2016; Sborgi L et al., 2016; Aglietti RA et al., 2016). Similar to CASP4, CASP5 efficiently cleaves pro-interleukin-18 (pro-IL-18) at aspartic acid residue D36, producing the mature, biologically active cytokine (Shi X et al., 2023; Exconde PM et al., 2023; Devant P et al., 2023; reviewed by Exconde PM, 2024). In contrast, CASP5- and CASP4-mediated cleavage of pro-IL-1β at D27 yields an inactive fragment that lacks receptor-stimulating activity (Exconde PM et al., 2023; reviewed by Exconde PM, 2024).
Equation: 2xCASP5:LPS micelles [cytosol] -> CASP5 tetramer [cytosol] + LPS micelles [bacterial outer membrane vesicle]
Catalyst: 2xCASP5:LPS micelles [cytosol], cysteine-type endopeptidase activity (active unit: CASP5(1-434)) (EC 3.4.22.-)
Where:
  CASP5 tetramer = complex of 2 Caspase-5 p10/p20 dimer
  Caspase-5 p10/p20 dimer = complex of CASP5(347-434), CASP5(137-327)
Evidence (PubMed): 37993712, 38837391, 26750439, 35080918, 26508369, 37074641, 32109412, 38103201, 27281216, 29177860, 27339137, 26375259, 25119034, 37993714, 26375003, 27383986, 27418190, 37558421
Leads on, in another pathway, to: CASP5 cleaves IL18 at D36 (in CASP5-mediated substrate cleavage); CASP5 cleaves GSDMD (in CASP5-mediated substrate cleavage); CASP5 cleaves IL1B at D27 (in CASP5-mediated substrate cleavage)

Members (1): CASP5